Inositol polyphosphate 5-phosphatase K (gene INPP5K, UniProt Q9BT40, HMDBP00364, locus 17p13.3); also called Skeletal muscle and kidney-enriched inositol phosphatase

Organism: Homo sapiens
Type: enzyme
EC: 3.1.3.56, 3.1.3.86, 3.1.3.36
Location: Endoplasmic reticulum
General function: Involved in inositol or phosphatidylinositol phosphatase activity
Specific function: Inositol 5-phosphatase which acts on inositol 1,4,5-trisphosphate, inositol 1,3,4,5-tetrakisphosphate, phosphatidylinositol 4,5-bisphosphate and phosphatidylinositol 3,4,5-trisphosphate. Has 6-fold higher affinity for phosphatidylinositol 4,5-bisphosphate than for inositol 1,4,5-trisphosphate. May negatively regulate assembly of the actin cytoskeleton.
Domains: Exo_endo_phos (PF03372)

Reactions:
reaction R03394 (experimental data)
reaction R03430 (experimental data)

Pathways:
Inositol phosphate metabolism (map00562); Insulin signaling pathway (map04910); Phosphatidylinositol signaling system (map04070)

Associated metabolites:
Phosphate; D-myo-Inositol 1,4-bisphosphate; myo-Inositol 1,3,4,5-tetrakisphosphate; Inositol 1,3,4-trisphosphate; myo-Inositol 1,4,5-trisphosphate; Water; Phosphatidylinositol 3,4,5-trisphosphate

Gene Ontology:
Biological process: cellular response to insulin stimulus; negative regulation of retroviral genome replication; glucose homeostasis; in utero embryonic development; negative regulation of transcription, DNA-dependent; positive regulation of transcription, DNA-dependent; positive regulation of urine volume; negative regulation of MAP kinase activity; cellular response to cAMP; cellular response to tumor necrosis factor; phosphatidylinositol phosphorylation; phosphatidylinositol biosynthetic process; negative regulation of glycogen biosynthetic process; negative regulation of insulin receptor signaling pathway; negative regulation of peptidyl-serine phosphorylation; negative regulation of protein kinase B signaling cascade; phosphatidylinositol dephosphorylation; inositol phosphate dephosphorylation; actin cytoskeleton organization; cellular response to epidermal growth factor stimulus; negative regulation by host of viral transcription; negative regulation of calcium ion transport; negative regulation of dephosphorylation; negative regulation of glucose transport; negative regulation of glycogen (starch) synthase activity; negative regulation of peptidyl-threonine phosphorylation; negative regulation of protein targeting to membrane; negative regulation of stress fiber assembly; positive regulation of renal water transport; protein targeting to plasma membrane; ruffle assembly
Cellular component: cytosol; endoplasmic reticulum; nucleus; perinuclear region of cytoplasm; neuron projection; trans-Golgi network; ruffle membrane
Function: hydrolase activity, acting on ester bonds; catalytic activity; hydrolase activity; phosphoric ester hydrolase activity; phosphatase activity; inositol or phosphatidylinositol phosphatase activity
Molecular function: lipid phosphatase activity; inositol-1,3,4,5-tetrakisphosphate 5-phosphatase activity; inositol-1,4,5-trisphosphate 5-phosphatase activity; inositol-polyphosphate 5-phosphatase activity; inositol bisphosphate phosphatase activity; inositol trisphosphate phosphatase activity; phosphatidylinositol-3,4,5-trisphosphate 5-phosphatase activity; vasopressin receptor activity

References:
PMID 14702039, PMID 15489334, PMID 16959974, PMID 10753883, PMID 12536145